Reaction catalysed:
- (6R)-5,10-methylene-5,6,7,8-tetrahydrofolate + 3-methyl-2-oxobutanoate + H2O = 2-dehydropantoate + (6S)-5,6,7,8-tetrahydrofolate
Rhea reactions: (6R)-5,10-methylene-5,6,7,8-tetrahydrofolate + 3-methyl-2-oxobutanoate + H2O = 2-dehydropantoate + (6S)-5,6,7,8-tetrahydrofolate (RHEA:11824)
Cofactors recorded on its proteins: Mg(2+) (572), Co(2+) (2), Zn(2+) (2), Mn(2+) (1), Ni(2+) (1), Ca(2+) (1)
Pathways recorded on its proteins:
- Cofactor biosynthesis; (R)-pantothenate biosynthesis; (R)-pantoate from 3-methyl-2-oxobutanoate (545)
- Cofactor biosynthesis; coenzyme A biosynthesis (30)

- Lysinibacillus sphaericus (strain C3-41): panB (B1HU19)
- Magnetococcus marinus (strain ATCC BAA-1437 / JCM 17883 / MC-1): panB (A0L3M6)
- Maricaulis maris (strain MCS10) (Caulobacter maris): panB (Q0AQE4)
- Marinobacter nauticus (strain ATCC 700491 / DSM 11845 / VT8) (Marinobacter aquaeolei): panB (A1TYE6)
- Marinomonas sp. (strain MWYL1): panB (A6W2I3)
- Mesorhizobium japonicum (strain LMG 29417 / CECT 9101 / MAFF 303099) (Mesorhizobium loti (strain MAFF 303099)): panB (Q98NC9)
- Metallosphaera sedula (strain ATCC 51363 / DSM 5348 / JCM 9185 / NBRC 15509 / TH2): panB (A4YED8)
- Methylibium petroleiphilum (strain ATCC BAA-1232 / LMG 22953 / PM1): panB1 (A2SDV6), panB2 (A2SEX8)
- Methylobacillus flagellatus (strain ATCC 51484 / DSM 6875 / VKM B-1610 / KT): panB (Q1H3S0)
- Methylobacterium radiotolerans (strain ATCC 27329 / DSM 1819 / JCM 2831 / NBRC 15690 / NCIMB 10815 / 0-1): panB (B1LTL1)
- Methylobacterium sp. (strain 4-46): panB (B0UQT7)
- Methylococcus capsulatus (strain ATCC 33009 / NCIMB 11132 / Bath): panB (Q605H0)
- Methylorubrum extorquens (strain CM4 / NCIMB 13688) (Methylobacterium extorquens): panB (B7KWY8)
- Methylorubrum extorquens (strain PA1) (Methylobacterium extorquens): panB (A9W3L5)
- Methylorubrum populi (strain ATCC BAA-705 / NCIMB 13946 / BJ001) (Methylobacterium populi): panB (B1ZHG6)
- Moorella thermoacetica (strain ATCC 39073 / JCM 9320): panB (Q2RM79)
- Mycobacterium avium (strain 104): panB (A0QEV5)
- Mycobacterium bovis (strain ATCC BAA-935 / AF2122/97): panB (P0C2T4)
- Mycobacterium bovis (strain BCG / Pasteur 1173P2): panB (A1KKR8)
- Mycobacterium leprae (strain TN): panB (Q9CBT0)
- Mycobacterium marinum (strain ATCC BAA-535 / M): panB (B2HHM7)
- Mycobacterium sp. (strain JLS): panB (A3Q1U4)
- Mycobacterium sp. (strain KMS): panB (A1UID0)
- Mycobacterium sp. (strain MCS): panB (Q1B6P5)
- Mycobacterium tuberculosis (strain ATCC 25618 / H37Rv): panB (P9WIL7)
- Mycobacterium tuberculosis (strain CDC 1551 / Oshkosh): panB (P9WIL6)
- Mycobacterium ulcerans (strain Agy99): panB (A0PNG6)
- Mycolicibacterium paratuberculosis (strain ATCC BAA-968 / K-10) (Mycobacterium paratuberculosis): panB (Q73YI6)
- Mycolicibacterium vanbaalenii (strain DSM 7251 / JCM 13017 / BCRC 16820 / KCTC 9966 / NRRL B-24157 / PYR-1) (Mycobacterium vanbaalenii): panB (Q9L7B2)
- Myxococcus xanthus (strain DK1622): panB (Q1DAN9)
- Natronomonas pharaonis (strain ATCC 35678 / DSM 2160 / CIP 103997 / JCM 8858 / NBRC 14720 / NCIMB 2260 / Gabara) (Halobacterium pharaonis): panB (Q3INP4)
- Neisseria gonorrhoeae (strain ATCC 700825 / FA 1090): panB (Q5F9F9)
- Neisseria gonorrhoeae (strain NCCP11945): panB (B4RKE5)
- Neisseria meningitidis serogroup A / serotype 4A (strain DSM 15465 / Z2491): panB (Q9JUY0)
- Neisseria meningitidis serogroup B (strain ATCC BAA-335 / MC58): panB (Q9JZW6)
- Neisseria meningitidis serogroup C / serotype 2a (strain ATCC 700532 / DSM 15464 / FAM18): panB (A1KTB1)
- Nitratidesulfovibrio vulgaris (strain ATCC 29579 / DSM 644 / CCUG 34227 / NCIMB 8303 / VKM B-1760 / Hildenborough) (Desulfovibrio vulgaris): panB (Q729A6)
- Nitratidesulfovibrio vulgaris (strain DP4) (Desulfovibrio vulgaris): panB (A1VBJ4)
- Nitratiruptor sp. (strain SB155-2): panB (A6Q1X8)
- Nitrobacter hamburgensis (strain DSM 10229 / NCIMB 13809 / X14): panB (Q1QMP7)
- Nitrobacter winogradskyi (strain ATCC 25391 / DSM 10237 / CIP 104748 / NCIMB 11846 / Nb-255): panB (Q3SR08)
- Nitrosococcus oceani (strain ATCC 19707 / BCRC 17464 / JCM 30415 / NCIMB 11848 / C-107): panB (Q3JCP9)
- Nitrosomonas europaea (strain ATCC 19718 / CIP 103999 / KCTC 2705 / NBRC 14298): panB (Q82Y18)
- Nitrosomonas eutropha (strain DSM 101675 / C91 / Nm57): panB (Q0ADS2)
- Nitrosopumilus maritimus (strain SCM1): panB (A9A2T9)
- Nitrosospira multiformis (strain ATCC 25196 / NCIMB 11849 / C 71): panB (Q2YAN9)
- Nocardia farcinica (strain IFM 10152): panB (Q5YZ95)
- Nocardioides sp. (strain ATCC BAA-499 / JS614): panB (A1SIB6)
- Nostoc sp. (strain PCC 7120 / SAG 25.82 / UTEX 2576): panB (Q8YWS8)
- Novosphingobium aromaticivorans (strain ATCC 700278 / DSM 12444 / CCUG 56034 / CIP 105152 / NBRC 16084 / F199): panB (Q2G6P1)
- Oceanobacillus iheyensis (strain DSM 14371 / CIP 107618 / JCM 11309 / KCTC 3954 / HTE831): panB (Q8ELF4)
- Oleidesulfovibrio alaskensis (strain ATCC BAA-1058 / DSM 17464 / G20) (Desulfovibrio alaskensis): panB (Q311U7)
- Oryza sativa subsp. japonica (Rice): KPHMT1 (Q9AWZ8), KPHMT2 (Q9AWZ7)
- Paenarthrobacter aurescens (strain TC1): panB (A1R5H8)
- Parabacteroides distasonis (strain ATCC 8503 / DSM 20701 / CIP 104284 / JCM 5825 / NCTC 11152): panB (A6LA68)
- Paraburkholderia phymatum (strain DSM 17167 / CIP 108236 / LMG 21445 / STM815) (Burkholderia phymatum): panB (B2JGD9)
- Paraburkholderia phytofirmans (strain DSM 17436 / LMG 22146 / PsJN) (Burkholderia phytofirmans): panB (B2SXC3)
- Paraburkholderia xenovorans (strain LB400): panB (Q145E8)
- Paracidovorax citrulli (strain AAC00-1) (Acidovorax citrulli): panB (A1TTV9)
- Paracoccus denitrificans (strain Pd 1222): panB (A1B2L0)
- Paramagnetospirillum magneticum (strain ATCC 700264 / AMB-1) (Magnetospirillum magneticum): panB (Q2VZ01)
- Parasynechococcus marenigrum (strain WH8102): panB (Q7TTU0)
- Parvibaculum lavamentivorans (strain DS-1 / DSM 13023 / NCIMB 13966): panB (A7HYW1)
- Pectobacterium atrosepticum (strain SCRI 1043 / ATCC BAA-672) (Erwinia carotovora subsp. atroseptica): panB (Q6D1X6)
- Pectobacterium carotovorum subsp. carotovorum (strain PC1): panB (C6DC47)
- Pelagibacter ubique (strain HTCC1062): panB (Q4FMW6)
- Pelobacter propionicus (strain DSM 2379 / NBRC 103807 / OttBd1): panB (A1AUV8)
- Pelodictyon phaeoclathratiforme (strain DSM 5477 / BU-1): panB (B4SAH9)
- Phenylobacterium zucineum (strain HLK1): panB (B4RAD7)
- Phocaeicola vulgatus (strain ATCC 8482 / DSM 1447 / JCM 5826 / CCUG 4940 / NBRC 14291 / NCTC 11154) (Bacteroides vulgatus): panB (A6L3Y2)
- Photobacterium profundum (strain SS9): panB (Q6LMJ6)
- Photorhabdus laumondii subsp. laumondii (strain DSM 15139 / CIP 105565 / TT01) (Photorhabdus luminescens subsp. laumondii): panB (Q7N869)
- Picosynechococcus sp. (strain ATCC 27264 / PCC 7002 / PR-6) (Agmenellum quadruplicatum): panB (B1XQ35)
- Polaromonas naphthalenivorans (strain CJ2): panB (A1VKS3)
- Polaromonas sp. (strain JS666 / ATCC BAA-500): panB (Q12F40)
- Porphyromonas gingivalis (strain ATCC 33277 / DSM 20709 / CIP 103683 / JCM 12257 / NCTC 11834 / 2561): panB (B2RIF8)
- Porphyromonas gingivalis (strain ATCC BAA-308 / W83): panB (Q7MWM0)
- Prochlorococcus marinus (strain AS9601): panB (A2BSN1)
- Prochlorococcus marinus (strain MIT 9215): panB (A8G6C1)
- Prochlorococcus marinus (strain MIT 9301): panB (A3PEE4)
- Prochlorococcus marinus (strain MIT 9303): panB (A2CB80)
- Prochlorococcus marinus (strain MIT 9312): panB (Q319H9)
- Prochlorococcus marinus (strain MIT 9313): panB (Q7TV48)
- Prochlorococcus marinus (strain MIT 9515): panB (A2BY17)
- Prochlorococcus marinus (strain NATL1A): panB (A2C476)
- Prochlorococcus marinus (strain NATL2A): panB (Q46JG1)
- Prochlorococcus marinus (strain SARG / CCMP1375 / SS120): panB (Q93JX5)
- Prochlorococcus marinus subsp. pastoris (strain CCMP1986 / NIES-2087 / MED4): panB (Q7TU60)
- Prosthecochloris aestuarii (strain DSM 271 / SK 413): panB (B4S8V9)
- Proteus mirabilis (strain HI4320): panB (B4EUD3)
- Pseudoalteromonas atlantica (strain T6c / ATCC BAA-1087): panB (Q15NV5)
- Pseudoalteromonas translucida (strain TAC 125): panB (Q3ILK1)
- Pseudomonas aeruginosa (strain ATCC 15692 / DSM 22644 / CIP 104116 / JCM 14847 / LMG 12228 / 1C / PRS 101 / PAO1): panB1 (Q9I3C3), panB2 (Q9HV70)
- Pseudomonas aeruginosa (strain UCBPP-PA14): panB1 (Q02K83), panB2 (Q02FU3)
- Pseudomonas entomophila (strain DSM 28517 / CCUG 61470 / CECT 7985 / L48): panB1 (Q1I9K4), panB2 (Q1I4P2)
- Pseudomonas fluorescens (strain ATCC BAA-477 / NRRL B-23932 / Pf-5): panB1 (Q4K629), panB2 (Q4K5Y4)
- Pseudomonas fluorescens (strain Pf0-1): panB (Q3K6Q6)
- Pseudomonas fluorescens (strain SBW25): panB (Q9ZEP8)
- Pseudomonas putida (strain ATCC 47054 / DSM 6125 / CFBP 8728 / NCIMB 11950 / KT2440): panB (Q88DW9)
- Pseudomonas putida (strain ATCC 700007 / DSM 6899 / JCM 31910 / BCRC 17059 / LMG 24140 / F1): panB (A5W974)
- Pseudomonas putida (strain W619): panB (B1J2C2)
- Pseudomonas savastanoi pv. phaseolicola (strain 1448A / Race 6) (Pseudomonas syringae pv. phaseolicola (strain 1448A / Race 6)): panB (Q48N86)
- Pseudomonas syringae pv. syringae (strain B728a): panB (Q4ZY86)
- Pseudomonas syringae pv. tomato (strain ATCC BAA-871 / DC3000): panB (Q888Q5)
- Pseudothermotoga lettingae (strain ATCC BAA-301 / DSM 14385 / NBRC 107922 / TMO) (Thermotoga lettingae): panB (A8F498)
- Psychrobacter arcticus (strain DSM 17307 / VKM B-2377 / 273-4): panB (Q4FVG8)
- Psychrobacter cryohalolentis (strain ATCC BAA-1226 / DSM 17306 / VKM B-2378 / K5): panB (Q1QEJ4)
- Psychrobacter sp. (strain PRwf-1): panB (A5WHD0)
- Psychromonas ingrahamii (strain DSM 17664 / CCUG 51855 / 37): panB (A1SSG9)
- Pyrobaculum aerophilum (strain ATCC 51768 / DSM 7523 / JCM 9630 / CIP 104966 / NBRC 100827 / IM2): panB (Q8ZT69)
- Pyrobaculum arsenaticum (strain DSM 13514 / JCM 11321 / PZ6): panB (A4WMD4)
- Pyrobaculum calidifontis (strain DSM 21063 / JCM 11548 / VA1): panB (A3MWA6)
- Pyrobaculum islandicum (strain DSM 4184 / JCM 9189 / GEO3): panB (A1RU92)
- Pyrobaculum neutrophilum (strain DSM 2338 / JCM 9278 / NBRC 100436 / V24Sta) (Thermoproteus neutrophilus): panB (B1YBD4)
- Pyrococcus abyssi (strain GE5 / Orsay): panB (Q9V0E1)
- Pyrococcus furiosus (strain ATCC 43587 / DSM 3638 / JCM 8422 / Vc1): panB (Q8U1R2)
- Pyrococcus horikoshii (strain ATCC 700860 / DSM 12428 / JCM 9974 / NBRC 100139 / OT-3): panB (O58665)
- Ralstonia nicotianae (strain ATCC BAA-1114 / GMI1000) (Ralstonia solanacearum): panB (Q8XW45)
- Ralstonia pickettii (strain 12J): panB (B2UBN8)
- Rhizobium etli (strain ATCC 51251 / DSM 11541 / JCM 21823 / NBRC 15573 / CFN 42): panB (Q2JZU0)
- Rhizobium johnstonii (strain DSM 114642 / LMG 32736 / 3841) (Rhizobium leguminosarum bv. viciae): panB (Q1M4A0)
- Rhizobium meliloti (strain 1021) (Ensifer meliloti) (Sinorhizobium meliloti): panB (Q92NN1)
- Rhizobium rhizogenes (strain K84 / ATCC BAA-868) (Agrobacterium radiobacter): panB (B9JH27)
- Rhodococcus jostii (strain RHA1): panB (Q0SHJ0)
- Rhodopirellula baltica (strain DSM 10527 / NCIMB 13988 / SH1): panB (Q7UM39)
- Rhodopseudomonas palustris (strain ATCC BAA-98 / CGA009): panB (Q6N583)
- Rhodopseudomonas palustris (strain BisA53): panB (Q07LA4)
- Rhodopseudomonas palustris (strain BisB18): panB (Q215V6)
- Rhodopseudomonas palustris (strain BisB5): panB (Q135K5)
- Rhodopseudomonas palustris (strain HaA2): panB (Q2IXB0)
- Rhodopseudomonas palustris (strain TIE-1): panB (B3Q9V6)
- Rhodospirillum centenum (strain ATCC 51521 / SW): panB (B6IX34)
- Rhodospirillum rubrum (strain ATCC 11170 / ATH 1.1.1 / DSM 467 / LMG 4362 / NCIMB 8255 / S1): panB (Q2RP30)
- Rippkaea orientalis (strain PCC 8801 / RF-1) (Cyanothece sp. (strain PCC 8801)): panB (B7JVF9)
- Roseiflexus castenholzii (strain DSM 13941 / HLO8): panB (A7NG79)
- Roseiflexus sp. (strain RS-1): panB (A5URA8)
- Roseobacter denitrificans (strain ATCC 33942 / OCh 114) (Erythrobacter sp. (strain OCh 114)) (Roseobacter denitrificans): panB (Q16DW5)
- Ruegeria pomeroyi (strain ATCC 700808 / DSM 15171 / DSS-3) (Silicibacter pomeroyi): panB (Q5LWP5)
- Ruegeria sp. (strain TM1040) (Silicibacter sp.): panB (Q1GLQ6)
- Ruthia magnifica subsp. Calyptogena magnifica: panB (A1AW70)
- Saccharolobus islandicus (strain L.S.2.15 / Lassen #1) (Sulfolobus islandicus): panB (C3MK79)
- Saccharolobus islandicus (strain M.14.25 / Kamchatka #1) (Sulfolobus islandicus): panB (C3MU48)
- Saccharolobus islandicus (strain M.16.27) (Sulfolobus islandicus): panB (C3N136)
- Saccharolobus islandicus (strain M.16.4 / Kamchatka #3) (Sulfolobus islandicus): panB (C4KKA3)
- Saccharolobus islandicus (strain Y.G.57.14 / Yellowstone #1) (Sulfolobus islandicus): panB (C3N926)
- Saccharolobus islandicus (strain Y.N.15.51 / Yellowstone #2) (Sulfolobus islandicus): panB (C3NMB9)
- Saccharolobus solfataricus (strain ATCC 35092 / DSM 1617 / JCM 11322 / P2) (Sulfolobus solfataricus): panB (Q97W44)
- Saccharomyces cerevisiae (strain ATCC 204508 / S288c) (Baker's yeast): ECM31 (P38122)
- Saccharophagus degradans (strain 2-40 / ATCC 43961 / DSM 17024): panB (Q21F95)
- Saccharopolyspora erythraea (strain ATCC 11635 / DSM 40517 / JCM 4748 / NBRC 13426 / NCIMB 8594 / NRRL 2338): panB (A4FA49)
- Salinibacter ruber (strain DSM 13855 / M31): panB (Q2S1H6)
- Salmonella agona (strain SL483): panB (B5F833)
- Salmonella arizonae (strain ATCC BAA-731 / CDC346-86 / RSK2980): panB (A9MPM1)
- Salmonella choleraesuis (strain SC-B67): panB (Q57T73)
- Salmonella dublin (strain CT_02021853): panB (B5FIX8)
- Salmonella enteritidis PT4 (strain P125109): panB (B5R3E6)
- Salmonella gallinarum (strain 287/91 / NCTC 13346): panB (B5RHC1)
- Salmonella heidelberg (strain SL476): panB (B4TK05)
- Salmonella newport (strain SL254): panB (B4SUA8)
- Salmonella paratyphi A (strain AKU_12601): panB (B5BL65)
- Salmonella paratyphi A (strain ATCC 9150 / SARB42): panB (Q5PIN3)
- Salmonella paratyphi C (strain RKS4594): panB (C0Q5P4)
- Salmonella typhi: panB (Q8Z9D2)
- Salmonella typhimurium (strain LT2 / SGSC1412 / ATCC 700720): panB (Q8ZRR0)
- Schizosaccharomyces pombe (strain 972 / ATCC 24843) (Fission yeast): SPAC5H10.09c (Q09672)
- Shewanella amazonensis (strain ATCC BAA-1098 / SB2B): panB (A1S3M7)
- Shewanella denitrificans (strain OS217 / ATCC BAA-1090 / DSM 15013): panB (Q12JC6)
- Shewanella frigidimarina (strain NCIMB 400): panB (Q07XZ8)
- Shewanella halifaxensis (strain HAW-EB4): panB (B0TTI2)
- Shewanella loihica (strain ATCC BAA-1088 / PV-4): panB (A3QHQ1)
- Shewanella oneidensis (strain ATCC 700550 / JCM 31522 / CIP 106686 / LMG 19005 / NCIMB 14063 / MR-1): panB (Q8EIG9)
- Shewanella pealeana (strain ATCC 700345 / ANG-SQ1): panB (A8H0D4)
- Shewanella piezotolerans (strain WP3 / JCM 13877): panB (B8CTC6)
- Shewanella putrefaciens (strain CN-32 / ATCC BAA-453): panB (A4YA61)
- Shewanella sediminis (strain HAW-EB3): panB (A8G084)
- Shewanella sp. (strain ANA-3): panB (A0L0R2)
- Shewanella sp. (strain MR-4): panB (Q0HMB1)
- Shewanella sp. (strain MR-7): panB (Q0HRH6)
- Shewanella sp. (strain W3-18-1): panB (A1RG67)
- Shewanella woodyi (strain ATCC 51908 / MS32): panB (B1KEP6)
- Shigella boydii serotype 18 (strain CDC 3083-94 / BS512): panB (B2U2Y1)
- Shigella boydii serotype 4 (strain Sb227): panB (Q326A3)
- Shigella dysenteriae serotype 1 (strain Sd197): panB (Q32JW9)
- Shigella flexneri: panB (Q83ME5)
- Shigella flexneri serotype 5b (strain 8401): panB (Q0T867)
- Shigella sonnei (strain Ss046): panB (Q3Z5M6)
- Shouchella clausii (strain KSM-K16) (Alkalihalobacillus clausii): panB (Q5WGA3)
- Sinorhizobium fredii (strain NBRC 101917 / NGR234): panB (C3MEL6)
- Sinorhizobium medicae (strain WSM419) (Ensifer medicae): panB (A6UB62)
- Sodalis glossinidius (strain morsitans): panB (Q2NVR2)
- Sphingopyxis alaskensis (strain DSM 13593 / LMG 18877 / RB2256) (Sphingomonas alaskensis): panB (Q1GR07)
- Staphylococcus aureus (strain COL): panB (Q5HCV3)
- Staphylococcus aureus (strain JH1): panB (A6U4X9)
- Staphylococcus aureus (strain JH9): panB (A5IW24)
- Staphylococcus aureus (strain MRSA252): panB (Q6GDK4)
- Staphylococcus aureus (strain MSSA476): panB (Q6G677)
- Staphylococcus aureus (strain MW2): panB (P65657)
- Staphylococcus aureus (strain Mu3 / ATCC 700698): panB (A7X6X7)
- Staphylococcus aureus (strain Mu50 / ATCC 700699): panB (Q931E6)
- Staphylococcus aureus (strain N315): panB (P65656)
- Staphylococcus aureus (strain NCTC 8325 / PS 47): panB (Q2FV21)
- Staphylococcus aureus (strain Newman): panB (A6QK86)
- Staphylococcus aureus (strain USA300 / TCH1516): panB (A8Z3J9)
- Staphylococcus aureus (strain USA300): panB (Q2FDR0)
- Staphylococcus aureus (strain bovine RF122 / ET3-1): panB (Q2YWF9)
- Staphylococcus carnosus (strain TM300): panB (B9DKF4)
- Staphylococcus epidermidis (strain ATCC 12228 / FDA PCI 1200): panB (Q8CR20)
- Staphylococcus epidermidis (strain ATCC 35984 / DSM 28319 / BCRC 17069 / CCUG 31568 / BM 3577 / RP62A): panB (Q5HL35)
- Staphylococcus haemolyticus (strain JCSC1435): panB (Q4LA35)
- Staphylococcus saprophyticus subsp. saprophyticus (strain ATCC 15305 / DSM 20229 / NCIMB 8711 / NCTC 7292 / S-41): panB (Q4A0U0)
- Staphylothermus marinus (strain ATCC 43588 / DSM 3639 / JCM 9404 / F1): panB (A3DPB2)
- Stenotrophomonas maltophilia (strain K279a): panB (B2FL67)
- Stenotrophomonas maltophilia (strain R551-3): panB (B4SRY3)
- Streptomyces avermitilis (strain ATCC 31267 / DSM 46492 / JCM 5070 / NBRC 14893 / NCIMB 12804 / NRRL 8165 / MA-4680): panB (Q82AW2)
- Streptomyces coelicolor (strain ATCC BAA-471 / A3(2) / M145): panB (Q9RKS2)
- Stutzerimonas stutzeri (strain A1501) (Pseudomonas stutzeri): panB (A4VPM6)
- Sulfolobus acidocaldarius (strain ATCC 33909 / DSM 639 / JCM 8929 / NBRC 15157 / NCIMB 11770): panB (Q4JA70)
- Sulfurimonas denitrificans (strain ATCC 33889 / DSM 1251) (Thiomicrospira denitrificans (strain ATCC 33889 / DSM 1251)): panB (Q30PX5)
- Sulfurisphaera tokodaii (strain DSM 16993 / JCM 10545 / NBRC 100140 / 7) (Sulfolobus tokodaii): panB (Q974Y0)
- Synechococcus elongatus (strain ATCC 33912 / PCC 7942 / FACHB-805) (Anacystis nidulans R2): panB (Q31KK8)
- Synechococcus sp. (strain ATCC 27144 / PCC 6301 / SAUG 1402/1) (Anacystis nidulans): panB (Q5N1A6)
- Synechococcus sp. (strain CC9311): panB (Q0IC75)
- Synechococcus sp. (strain CC9605): panB (Q3ALB9)
- Synechococcus sp. (strain CC9902): panB (Q3AVB7)
- Synechococcus sp. (strain JA-2-3B'a(2-13)) (Cyanobacteria bacterium Yellowstone B-Prime): panB (Q2JNI1)
- Synechococcus sp. (strain JA-3-3Ab) (Cyanobacteria bacterium Yellowstone A-Prime): panB (Q2JRY1)
- Synechococcus sp. (strain RCC307): panB (A5GRJ3)
- Synechocystis sp. (strain ATCC 27184 / PCC 6803 / Kazusa): panB (P52997)
- Syntrophobacter fumaroxidans (strain DSM 10017 / MPOB): panB (A0LLW3)
- Syntrophomonas wolfei subsp. wolfei (strain DSM 2245B / Goettingen): panB (Q0B0P6)
- Syntrophotalea carbinolica (strain DSM 2380 / NBRC 103641 / GraBd1) (Pelobacter carbinolicus): panB (Q3A3I6)
- Syntrophus aciditrophicus (strain SB): panB (Q2LTJ5)
- Thermoanaerobacter pseudethanolicus (strain ATCC 33223 / 39E) (Clostridium thermohydrosulfuricum): panB (B0KC90)
- Thermoanaerobacter sp. (strain X514): panB (B0K365)
- Thermobifida fusca (strain YX): panB (Q47R98)
- Thermococcus kodakarensis (strain ATCC BAA-918 / JCM 12380 / KOD1) (Pyrococcus kodakaraensis (strain KOD1)): panB (Q5JCY6)
- Thermosipho africanus (strain TCF52B): panB (B7IDK8)
- Thermosipho melanesiensis (strain DSM 12029 / CIP 104789 / BI429): panB (A6LMK5)
- Thermosynechococcus vestitus (strain NIES-2133 / IAM M-273 / BP-1): panB (Q8DM44)
- Thermotoga maritima (strain ATCC 43589 / DSM 3109 / JCM 10099 / NBRC 100826 / MSB8): panB (Q9X251)
- Thermotoga neapolitana (strain ATCC 49049 / DSM 4359 / NBRC 107923 / NS-E): panB (B9K819)
- Thermotoga sp. (strain RQ2): panB (B1LAU5)
- Thermus thermophilus (strain ATCC 27634 / DSM 579 / HB8): panB (Q5SL86)
- Thermus thermophilus (strain ATCC BAA-163 / DSM 7039 / HB27): panB (Q72LM0)
- Thiobacillus denitrificans (strain ATCC 25259 / T1): panB (Q3SH83)
- Tolumonas auensis (strain DSM 9187 / NBRC 110442 / TA 4): panB (C4L929)
- Trichlorobacter lovleyi (strain ATCC BAA-1151 / DSM 17278 / SZ) (Geobacter lovleyi): panB (B3E5K9)
- Trichodesmium erythraeum (strain IMS101): panB (Q10WG3)
- Trichormus variabilis (strain ATCC 29413 / PCC 7937) (Anabaena variabilis): panB (Q3M672)
- Tropheryma whipplei (strain TW08/27) (Whipple's bacillus): panB (Q83HM1)
- Tropheryma whipplei (strain Twist) (Whipple's bacillus): panB (Q83GK7)
- Verminephrobacter eiseniae (strain EF01-2): panB (A1WDW4)
- Vesicomyosocius okutanii subsp. Calyptogena okutanii (strain HA): panB (A5CX20)
- Vibrio atlanticus (strain LGP32) (Vibrio splendidus (strain Mel32)): panB (B7VK03)
- Vibrio campbellii (strain ATCC BAA-1116): panB (A7MYX2)
- Vibrio cholerae serotype O1 (strain ATCC 39315 / El Tor Inaba N16961): panB (Q9KUD0)
- Vibrio cholerae serotype O1 (strain ATCC 39541 / Classical Ogawa 395 / O395): panB (A5F975)
- Vibrio cholerae serotype O1 (strain M66-2): panB (C3LS82)
- Vibrio parahaemolyticus serotype O3:K6 (strain RIMD 2210633): panB (Q87LV2)
- Vibrio vulnificus (strain CMCP6): panB (Q8DC11)
- Vibrio vulnificus (strain YJ016): panB (Q7MHV4)
- Wigglesworthia glossinidia brevipalpis: panB (Q8D2A5)
- Wolinella succinogenes (strain ATCC 29543 / DSM 1740 / CCUG 13145 / JCM 31913 / LMG 7466 / NCTC 11488 / FDC 602W) (Vibrio succinogenes): panB (Q7M878)
- Xanthobacter versatilis: panB (A7IF97)
- Xanthomonas campestris pv. campestris (strain 8004): panB (Q4UTV5)
- Xanthomonas campestris pv. campestris (strain ATCC 33913 / DSM 3586 / NCPPB 528 / LMG 568 / P 25): panB (Q8P9T0)
- Xanthomonas campestris pv. campestris (strain B100): panB (B0RTU1)
- Xanthomonas citri pv. citri (strain 306): panB (Q8PLL1)
- Xanthomonas euvesicatoria pv. vesicatoria (strain 85-10) (Xanthomonas campestris pv. vesicatoria): panB (Q3BUL6)
- Xanthomonas oryzae pv. oryzae (strain KACC10331 / KXO85): panB (Q5H0A3)
- Xanthomonas oryzae pv. oryzae (strain MAFF 311018): panB (Q2P377)
- Xanthomonas oryzae pv. oryzae (strain PXO99A): panB (B2SJL8)
- Xylella fastidiosa (strain 9a5c): panB (Q9PGR9)
- Xylella fastidiosa (strain M12): panB (B0U1Q2)
- Xylella fastidiosa (strain M23): panB (B2I720)
- Xylella fastidiosa (strain Temecula1 / ATCC 700964): panB (Q87EW0)
- Yersinia enterocolitica serotype O:8 / biotype 1B (strain NCTC 13174 / 8081): panB (A1JJN8)
- Yersinia pestis: panB (Q8ZBK8)
- Yersinia pestis (strain Pestoides F): panB (A4TPV5)
- Yersinia pestis bv. Antiqua (strain Angola): panB (A9R1G2)
- Yersinia pestis bv. Antiqua (strain Antiqua): panB (Q1C3V8)
- Yersinia pestis bv. Antiqua (strain Nepal516): panB (Q1CLW0)
- Yersinia pseudotuberculosis serotype I (strain IP32953): panB (Q66EG3)
- Yersinia pseudotuberculosis serotype IB (strain PB1/+): panB (B2K534)
- Yersinia pseudotuberculosis serotype O:1b (strain IP 31758): panB (A7FM22)
- Yersinia pseudotuberculosis serotype O:3 (strain YPIII): panB (B1JK35)
- Zymomonas mobilis subsp. mobilis (strain ATCC 31821 / ZM4 / CP4): panB1 (Q5NL34), panB2 (Q5NL16)

This is EC 2.1.2.11, 3-methyl-2-oxobutanoate hydroxymethyltransferase.
Other names: alpha-ketoisovalerate hydroxymethyltransferase; dehydropantoate hydroxymethyltransferase; ketopantoate hydroxymethyltransferase
Class: Transferases (EC 2.-.-.-) > Transferring one-carbon groups (EC 2.1.-.-) > Hydroxymethyl-, formyl- and related transferases (EC 2.1.2.-) (part 2 of 2)
